MNXR99993: Hydrolysis of galactomannan (extracellular)

Reaction: 75 Galactomannan(n=4 repeat units mannose, alpha-1,4 man) + 50 Galactomannan(n=6 repeat units mannose, alpha-1,4 man) = Galactomannan (n=600 repeat units mannose, alpha-1,4 man) + 124 H2O
Not balanced or not checked.

The same reaction in each source database:
- BiGG GALMAN600c_e (Hydrolysis of galactomannan (extracellular)): 75 Galactomannan(n=4 repeat units mannose, alpha-1,4 man) + 50 Galactomannan(n=6 repeat units mannose, alpha-1,4 man) = 124 H2O H2O + Galactomannan (n=600 repeat units mannose, alpha-1,4 man)
